Organism: Oryctolagus cuniculus
Source: PhosphoSitePlus kinase-substrate dataset
Notation: residue and position, then seven residues on each side, with modifiable residues in lower case

Substrates (1):
- GYS1 (glycogen synthase 1): S641 YRYPRPAsVPPsPSL in Glycogen_syn (in vivo, human kinase)

Kinase: DYRK2 (dual specificity tyrosine phosphorylation regulated kinase 2)
